Organism: Homo sapiens
Specific function: May help direct the assembly of the nuclear lamina and thereby help maintain the structural organization of the nuclear envelope. Possible receptor for attachment of lamin filaments to the inner nuclear membrane. May be involved in the control of initiation of DNA replication through its interaction with NAKAP95.Thymopoietin (TP) and Thymopentin (TP5) may play a role in T-cell development and function. TP5 is an immunomodulating pentapeptide.
Domains: LEM (PF03020), Thymopoietin (PF08198)

Associated metabolites
THYMOPENTIN

Gene Ontology
Cellular component: integral to membrane; cytoplasm; nucleus; membrane; nuclear membrane; nuclear envelope; nuclear inner membrane
Molecular function: DNA binding; lamin binding

References
PMID 15489334, PMID 18669648, PMID 19690332, PMID 18691976, PMID 17081983, PMID 17924679, PMID 19413330, PMID 16541075, PMID 17487921, PMID 18220336, PMID 17693683, PMID 18318008, PMID 19367720, PMID 20068231, PMID 23186163, PMID 21269460, PMID 24275569, PMID 25944712, PMID 28112733, PMID 21406692, PMID 7517549, PMID 18403046, PMID 8530026, PMID 9490046, PMID 12538639, PMID 11500367, PMID 11435115

Protein: Lamina-associated polypeptide 2, isoforms beta/gamma (gene TMPO, UniProt P42167, HMDBP14571); also called Thymopoietin, isoforms beta/gamma, Thymopoietin-related peptide isoforms beta/gamma, TP beta/gamma, TPRP isoforms beta/gamma